Organism: Homo sapiens
Source: UniProt location, location

Members (5):
ALPL, ARC, MOAP1, PEG10, TUNAR

Category: Extracellular vesicle membrane